PPP3R1: innate immunity interactions
Curated in InnateDB. Organism: Homo sapiens.

BCL6 interacts with PPP3R1 (physical association; PPP3R1 dna). chromatin immunoprecipitation assay, B cell, ascites, PMID 19965633